MNXR177996: steroid 21-monooxygenase

Reaction: a reduced two electron carrier (MNXM36) + O2 (MNXM735438) + a steroid (MNXM739430) = a 21-hydroxy-C21-steroid (MNXM726284) + Acceptor (MNXM8975) + H2O (WATER)
Not balanced or not checked.
Compounds:
- a reduced two electron carrier (MNXM36; metacycM:Donor-H2), H4*, charge 0, SMILES [H][*]([H])([H])[H]
- O2 (MNXM735438; chebi:15379), O2, charge 0, SMILES O=O
- a steroid (MNXM739430; chebi:35341), C19H31*, charge 0, SMILES [*]C1CCC2C3CCC4CCCCC4(C)C3CCC12C
- a 21-hydroxy-C21-steroid (MNXM726284; metacycM:21-Hydroxysteroids), C21H33O2*, charge 0, SMILES [*]C1CCC2(C)C(CCC3C2CCC2(C)C(C(=O)CO)CCC32)C1
- Acceptor (MNXM8975; keggC:C00028)
- H2O (WATER; mnx:WATER), H2O, charge 0, SMILES [H]O[H]
EC numbers: 1.14.99.10 (Transferred entry: 1.14.14.16)

The same reaction in each source database:
- ModelSEED rxn27216 (steroid 21-monooxygenase; 21-hydroxylase; STEROID-21-MONOOXYGENASE-RXN.c; steroid 21-hydroxylase; steroid,hydrogen-donor:oxygen oxidoreductase (21-hydroxylating)): O2 + Donor-H2 + Steroids = H2O + 21-Hydroxysteroids + Acceptor
